BMP signaling pathway, BMP antagonist
KEGG network element N01428, Homo sapiens
Type: Reference

## Definition
(NOG,GREM,CHRD,NBL1) -| BMP

## Steps
(1) (NOG,GREM,CHRD,NBL1) ((NOG, (GREM1, GREM2), CHRD, NBL1)) inhibits BMP (BMP2 BMP4 BMP5 BMP6 BMP7 BMP8A BMP8B GDF5 GDF6 GDF7).

## Genes
  NOG; noggin (GeneID 9241)
  GREM1; gremlin 1, DAN family BMP antagonist (GeneID 26585)
  GREM2; gremlin 2, DAN family BMP antagonist (GeneID 64388)
  CHRD; chordin (GeneID 8646)
  NBL1; NBL1, DAN family BMP antagonist (GeneID 4681)
  BMP2; bone morphogenetic protein 2 (GeneID 650)
  BMP4; bone morphogenetic protein 4 (GeneID 652)
  BMP5; bone morphogenetic protein 5 (GeneID 653)
  BMP6; bone morphogenetic protein 6 (GeneID 654)
  BMP7; bone morphogenetic protein 7 (GeneID 655)
  BMP8A; bone morphogenetic protein 8a (GeneID 353500)
  BMP8B; bone morphogenetic protein 8b (GeneID 656)
  GDF5; growth differentiation factor 5 (GeneID 8200)
  GDF6; growth differentiation factor 6 (GeneID 392255)
  GDF7; growth differentiation factor 7 (GeneID 151449)

## Network maps
  TGFB signaling (nt06507)

## Pathways
  TGF-beta signaling pathway (hsa04350)

## References
  Gordon KJ and Blobe GC. Role of transforming growth factor-beta superfamily signaling pathways in human disease. Biochim Biophys Acta 1782:197-228 (2008) doi:10.1016/j.bbadis.2008.01.006
  Gomez-Puerto MC et al. Bone morphogenetic protein receptor signal transduction in human disease. J Pathol 247:9-20 (2019) doi:10.1002/path.5170
